Curated chemical-gene interactions, Comparative Toxicogenomics Database
Organism: Mus musculus

The compound results in decreased expression of protein:
- Akt1, Ccnd1, Sftpc (PMID 15695173)
- Cdc25a, Cdk2 (PMID 17129604)
- Birc5 (PMID 23145070)
- Map1lc3b (PMID 26847702)
- Sqstm1 (PMID 22459179)

The compound results in decreased phosphorylation of protein:
- Akt1s1, Ndrg1 (PMID 20880397)
- Akt1 (PMID 12032135)
- Mapk8 (PMID 18950629)

The compound results in decreased activity of protein:
- Pik3cd, Pik3cg (PMID 21644799)
- Cdk2 (PMID 17129604)
- Fgf1 (PMID 15695173)

The compound results in increased cleavage of protein:
- Casp1 (PMID 26847702)
- Casp3 (PMID 15695173)
- Casp9 (PMID 22137261)

The compound results in increased expression of protein:
- Cdkn1a (PMID 15695173)
- Cdkn1b (PMID 17129604)
- Sqstm1 (PMID 22459179)

The compound results in decreased expression of mRNA:
- Il1rn, Irak3 (PMID 26847702)
- Lep (PMID 19254925)

The compound results in decreased transport of protein:
- Ntf3, Ntf5 (PMID 11948662)

The compound affects the localization of protein:
- Ccnd3 (PMID 17129604)

The compound results in decreased expression of protein modified form:
- Gsk3b (PMID 15842767)

The compound results in decreased secretion of protein:
- Lep (PMID 19254925)

The compound results in increased phosphorylation of protein:
- Mapt (PMID 15842767)

The compound results in increased ubiquitination of protein:
- Sort1 (PMID 25805502)

Interactions in context:
- Resveratrol promotes the reaction [the compound results in decreased phosphorylation of AKT1 protein] (PMID 25603053)
- Thimerosal promotes the reaction [the compound results in decreased phosphorylation of AKT1 protein] (PMID 23145070)
- the compound inhibits the reaction [4-hydroxyisoleucine inhibits the reaction [TNF protein results in decreased phosphorylation of AKT1 protein]] (PMID 26887316)
- the compound inhibits the reaction [cyanoginosin LR results in increased phosphorylation of AKT1 protein] (PMID 36288207)
- the compound inhibits the reaction [Estradiol results in increased phosphorylation of AKT1 protein] (PMID 15845746, 25461906)
- the compound inhibits the reaction [INS1 protein results in increased activity of AKT1 protein] (PMID 18591783)
- the compound inhibits the reaction [INS1 protein results in increased phosphorylation of AKT1 protein] (PMID 20880397)
- the compound inhibits the reaction [Isoproterenol results in increased phosphorylation of and results in increased activity of AKT1 protein] (PMID 15178407)
- the compound inhibits the reaction [Lipopolysaccharides results in increased phosphorylation of and results in increased activity of AKT1 protein] (PMID 17464197)
- the compound inhibits the reaction [zinc chloride results in increased phosphorylation of AKT1 protein] (PMID 11340092)
- the compound inhibits the reaction [Zinc Sulfate results in increased phosphorylation of AKT1 protein] (PMID 16224792)
- the compound promotes the reaction [Melatonin inhibits the reaction [S-Nitroso-N-Acetylpenicillamine results in decreased phosphorylation of AKT1 protein]] (PMID 21138475)
- the compound promotes the reaction [Resveratrol results in decreased phosphorylation of AKT1 protein] (PMID 22137261)
- the compound promotes the reaction [Thimerosal results in decreased phosphorylation of AKT1 protein] (PMID 23145070)
- the compound results in decreased activity of and results in decreased phosphorylation of AKT1 protein (PMID 18948619)
- the compound inhibits the reaction [INS1 protein results in increased phosphorylation of AKT1S1 protein] (PMID 20880397)
- ATM protein affects the susceptibility to [the compound co-treated with Benzo(a)pyrene] (PMID 20888899)
- the compound inhibits the reaction [BDNF protein results in increased expression of PPP1R1B protein] (PMID 17209049)
- the compound promotes the reaction [Resveratrol results in decreased expression of BIRC5 protein] (PMID 22137261)
- [Rotenone co-treated with the compound] results in increased cleavage of CASP3 protein (PMID 26847702)
- Thimerosal promotes the reaction [the compound results in increased cleavage of CASP3 protein] (PMID 23145070)
- the compound promotes the reaction [Resveratrol results in increased cleavage of CASP3 protein] (PMID 25603053)
- the compound promotes the reaction [Thimerosal results in increased cleavage of CASP3 protein] (PMID 23145070)
- the compound promotes the reaction [the compound results in increased cleavage of CASP3 protein] (PMID 22137261)
- Thimerosal promotes the reaction [the compound results in increased cleavage of CASP9 protein] (PMID 23145070)
- the compound promotes the reaction [Thimerosal results in increased cleavage of CASP9 protein] (PMID 23145070)
- the compound inhibits the reaction [Lipopolysaccharides results in increased expression of CCL2 mRNA] (PMID 22225513)
- the compound inhibits the reaction [[CCL5 protein binds to and results in increased activity of CCR5 protein] which results in increased abundance of Nitric Oxide] (PMID 19016906)
- the compound inhibits the reaction [Lipopolysaccharides results in increased expression of CCL5 mRNA] (PMID 22225513)
- the compound inhibits the reaction [Lipopolysaccharides results in increased expression of CCL9 mRNA] (PMID 22225513)
- the compound inhibits the reaction [Vanadates results in increased expression of CCNA2 protein] (PMID 14971663)
- the compound inhibits the reaction [cyanoginosin LR results in increased expression of CCND1 protein] (PMID 36288207)
- the compound inhibits the reaction [tetrachlorodian results in increased expression of CCND1 mRNA] (PMID 37992829)
- [the compound co-treated with Imatinib Mesylate] affects the localization of CCND3 protein (PMID 17129604)
- the compound inhibits the reaction [KITL protein results in increased expression of CCND3 protein] (PMID 10849422)
- the compound inhibits the reaction [Vanadates results in increased expression of CCNE1 protein] (PMID 14971663)
- Imatinib Mesylate promotes the reaction [the compound results in decreased expression of CDC25A protein] (PMID 17129604)
- the compound inhibits the reaction [cyanoginosin LR results in increased expression of CDK4 protein] (PMID 36288207)
- Imatinib Mesylate promotes the reaction [the compound results in increased expression of CDKN1B protein] (PMID 17129604)
- the compound inhibits the reaction [Zinc results in increased expression of CLU protein] (PMID 19288494)
- the compound inhibits the reaction [Resveratrol inhibits the reaction [Lipopolysaccharides results in increased phosphorylation of CREB1 protein]] (PMID 22952890)
- the compound inhibits the reaction [Vanadates results in increased expression of E2F1 protein] (PMID 14971663)
- the compound inhibits the reaction [EDN1 protein inhibits the reaction [TNF protein results in increased expression of NOS2 protein]] (PMID 12839867)
- the compound inhibits the reaction [Sodium Chloride results in increased phosphorylation of EGFR protein] (PMID 21568938)
- the compound inhibits the reaction [tetrachlorodian results in increased expression of ELK1 mRNA] (PMID 37992829)
- the compound inhibits the reaction [tetrachlorodian results in increased expression of FKBP1A mRNA] (PMID 37992829)
- the compound inhibits the reaction [tetrachlorodian results in increased expression of FOS mRNA] (PMID 37992829)
- the compound inhibits the reaction [tetrachlorodian results in increased expression of FOXO1 mRNA] (PMID 37992829)
- the compound inhibits the reaction [tetrachlorodian results in increased expression of FSHR mRNA] (PMID 37992829)
- the compound inhibits the reaction [tetrachlorodian results in decreased expression of GNRH1 mRNA] (PMID 37992829)
- Melatonin inhibits the reaction [the compound results in decreased expression of GSK3B protein modified form] (PMID 15842767)
- Vitamin E inhibits the reaction [the compound results in decreased expression of GSK3B protein modified form] (PMID 15842767)
- the compound inhibits the reaction [notoginsenoside R1 inhibits the reaction [Lipopolysaccharides results in decreased expression of GSK3B protein modified form]] (PMID 23170834)
- the compound inhibits the reaction [lipopolysaccharide, Escherichia coli O111 B4 results in increased secretion of and affects the localization of HMGB1 protein] (PMID 19265175)
- the compound inhibits the reaction [4-hydroxy-2-nonenal results in increased expression of HMOX1 mRNA] (PMID 24423726)
- the compound inhibits the reaction [4-hydroxy-2-nonenal results in increased expression of HMOX1 protein] (PMID 24423726)
- the compound inhibits the reaction [bisdemethoxycurcumin results in increased expression of HMOX1 mRNA] (PMID 17535857)
- the compound inhibits the reaction [bisdemethoxycurcumin results in increased expression of HMOX1 protein] (PMID 17535857)
- the compound inhibits the reaction [Curcumin results in increased expression of HMOX1 mRNA] (PMID 17535857)
- the compound inhibits the reaction [Curcumin results in increased expression of HMOX1 protein] (PMID 17535857)
- the compound inhibits the reaction [demethoxycurcumin results in increased expression of HMOX1 mRNA] (PMID 17535857)
- the compound inhibits the reaction [demethoxycurcumin results in increased expression of HMOX1 protein] (PMID 17535857)
- the compound inhibits the reaction [hydroquinone results in increased expression of HMOX1 mRNA] (PMID 23290930)
- the compound inhibits the reaction [hydroquinone results in increased expression of HMOX1 protein] (PMID 23290930)
- the compound inhibits the reaction [quinone results in increased expression of HMOX1 protein] (PMID 23290930)
- the compound inhibits the reaction [IGF1 protein results in increased expression of MYH4 mRNA] (PMID 19657059)
- the compound inhibits the reaction [Toluene 2,4-Diisocyanate results in increased expression of IL17A mRNA] (PMID 17982072)
- the compound inhibits the reaction [Isoproterenol results in increased secretion of IL18 protein] (PMID 15178407)
- the compound inhibits the reaction [Resveratrol inhibits the reaction [Lipopolysaccharides results in increased expression of and results in increased secretion of IL1B protein]] (PMID 22952890)
- the compound inhibits the reaction [Resveratrol inhibits the reaction [Lipopolysaccharides results in increased expression of IL1B mRNA]] (PMID 22952890)
- the compound inhibits the reaction [di-n-butyltin results in increased expression of IL6 mRNA] (PMID 24631921)
- the compound inhibits the reaction [di-n-butyltin results in increased expression of IL6 protein] (PMID 24631921)
- the compound inhibits the reaction [BLX 1002 promotes the reaction [Glucose results in increased secretion of INS1 protein]] (PMID 19052259)
- the compound inhibits the reaction [INS1 protein affects the localization of SLC2A4 protein] (PMID 18591783)
- the compound inhibits the reaction [INS1 protein results in increased expression of SORT1 protein] (PMID 25805502)
- the compound inhibits the reaction [INS1 protein results in increased phosphorylation of NDRG1 protein] (PMID 20880397)
- the compound inhibits the reaction [INS1 protein results in increased transport of Sodium] (PMID 20880397)
- the compound inhibits the reaction [INS1 protein results in increased uptake of Glucose] (PMID 25543134)
- the compound inhibits the reaction [mono-(2-ethylhexyl)phthalate promotes the reaction [INS1 protein results in increased uptake of Glucose]] (PMID 25543134)
- the compound inhibits the reaction [Raffinose promotes the reaction [INS1 protein results in increased uptake of Deoxyglucose]] (PMID 29458019)
- the compound inhibits the reaction [KITL protein results in increased phosphorylation of RB1 protein] (PMID 10849422)
- the compound inhibits the reaction [LEP protein results in increased transport of Calcium] (PMID 20107083)
- the compound inhibits the reaction [tetrachlorodian results in increased expression of LHR mRNA] (PMID 37992829)
- the compound inhibits the reaction [Rotenone results in increased expression of MAP1LC3B protein] (PMID 26847702)
- the compound affects the reaction [Ptychodiscus brevis T2 toxin affects the phosphorylation of MAPK1 protein] (PMID 15086530)
- the compound inhibits the reaction [3-(2-hydroxy-4-(1,1-dimethylheptyl)phenyl)-4-(3-hydroxypropyl)cyclohexanol results in increased phosphorylation of MAPK1 protein] (PMID 18950629)
- the compound inhibits the reaction [HU 211 results in increased phosphorylation of MAPK1 protein] (PMID 18950629)
- the compound inhibits the reaction [Resveratrol inhibits the reaction [Lipopolysaccharides results in increased phosphorylation of MAPK1 protein]] (PMID 22952890)
- the compound promotes the reaction [Tretinoin results in increased phosphorylation of MAPK14 protein] (PMID 12032135)
- the compound affects the reaction [Ptychodiscus brevis T2 toxin affects the phosphorylation of MAPK3 protein] (PMID 15086530)
- the compound inhibits the reaction [3-(2-hydroxy-4-(1,1-dimethylheptyl)phenyl)-4-(3-hydroxypropyl)cyclohexanol results in increased phosphorylation of MAPK3 protein] (PMID 18950629)
- the compound inhibits the reaction [HU 211 results in increased phosphorylation of MAPK3 protein] (PMID 18950629)
- the compound inhibits the reaction [Resveratrol inhibits the reaction [Lipopolysaccharides results in increased phosphorylation of MAPK3 protein]] (PMID 22952890)
- the compound inhibits the reaction [3-(2-hydroxy-4-(1,1-dimethylheptyl)phenyl)-4-(3-hydroxypropyl)cyclohexanol results in increased phosphorylation of MAPK8 protein] (PMID 18950629)
- the compound inhibits the reaction [HU 211 results in increased phosphorylation of MAPK8 protein] (PMID 18950629)
- Melatonin inhibits the reaction [the compound results in increased phosphorylation of MAPT protein] (PMID 15842767)
- Vitamin E inhibits the reaction [the compound results in increased phosphorylation of MAPT protein] (PMID 15842767)
- the compound inhibits the reaction [cyanoginosin LR results in increased expression of MMP14 protein] (PMID 36288207)
- MS4A2 protein mutant form inhibits the reaction [the compound inhibits the reaction [Antigens results in increased abundance of Hydrogen Peroxide]] (PMID 19467708)
- MS4A2 protein mutant form results in decreased susceptibility to the compound (PMID 19467708)
- the compound inhibits the reaction [Cadmium Chloride results in increased expression of MT1 mRNA] (PMID 11551972)
- the compound inhibits the reaction [zinc chloride results in increased expression of MT1 mRNA] (PMID 11551972)
- the compound inhibits the reaction [cyanoginosin LR results in increased phosphorylation of MTOR protein] (PMID 36288207)
- the compound inhibits the reaction [cyanoginosin LR results in increased expression of MYC protein] (PMID 36288207)
- the compound inhibits the reaction [tetrachlorodian results in increased expression of MYC mRNA] (PMID 37992829)
- the compound inhibits the reaction [Ozone results in increased activity of [NFKB1 protein binds to RELA protein]] (PMID 18207479)
- the compound inhibits the reaction [notoginsenoside R1 inhibits the reaction [Lipopolysaccharides results in decreased expression of NFKBIA protein]] (PMID 23170834)
- the compound inhibits the reaction [NGF results in increased localization of TRPV1 protein] (PMID 16319926)
- the compound inhibits the reaction [NGF results in increased susceptibility to Capsaicin] (PMID 12815188)
- Carvedilol promotes the reaction [the compound inhibits the reaction [Lipopolysaccharides results in increased expression of NOS2 protein]] (PMID 17159805)
- the compound inhibits the reaction [Lipopolysaccharides results in increased expression of NOS2 protein] (PMID 17159805)
- the compound inhibits the reaction [Resveratrol inhibits the reaction [Lipopolysaccharides results in increased expression of NOS2 mRNA]] (PMID 22952890)
- the compound inhibits the reaction [Resveratrol inhibits the reaction [Lipopolysaccharides results in increased expression of NOS2 protein]] (PMID 22952890)
- the compound inhibits the reaction [Zinc affects the localization of NOTCH1 protein] (PMID 17513037)
- the compound inhibits the reaction [Zinc results in decreased activity of NOTCH1 protein] (PMID 17513037)
- the compound inhibits the reaction [tetrachlorodian results in increased expression of PA2G4 mRNA] (PMID 37992829)
- the compound inhibits the reaction [Cyclosporine results in increased cleavage of PARP1 protein] (PMID 22155090)
- the compound inhibits the reaction [Dexamethasone results in increased phosphorylation of PDK1 protein] (PMID 21655274)
- the compound inhibits the reaction [Glucose affects the localization of PDX1 protein] (PMID 11574405)
- the compound inhibits the reaction [tetrachlorodian results in increased expression of PDZK1 mRNA] (PMID 37992829)
- the compound inhibits the reaction [cyanoginosin LR results in increased expression of PIK3CA protein] (PMID 36288207)
- the compound inhibits the reaction [cyanoginosin LR results in increased expression of PIK3CB protein] (PMID 36288207)
- the compound inhibits the reaction [Isoproterenol results in increased activity of PIK3CG protein] (PMID 15178407)
- PRKDC protein affects the susceptibility to [the compound co-treated with Benzo(a)pyrene] (PMID 20888899)
- the compound inhibits the reaction [o,p'-DDT results in increased expression of PTGS2 mRNA] (PMID 18840457)
- the compound inhibits the reaction [o,p'-DDT results in increased expression of PTGS2 protein] (PMID 18840457)
- the compound inhibits the reaction [Resveratrol inhibits the reaction [Lipopolysaccharides results in increased expression of PTGS2 mRNA]] (PMID 22952890)
- the compound inhibits the reaction [Resveratrol inhibits the reaction [Lipopolysaccharides results in increased expression of PTGS2 protein]] (PMID 22952890)
- the compound inhibits the reaction [Vanadates results in increased phosphorylation of RB1 protein] (PMID 14971663)
- the compound inhibits the reaction [Toluene 2,4-Diisocyanate results in increased expression of RELA protein] (PMID 17982072)
- the compound inhibits the reaction [arsenite affects the activity of RPS6KB1 protein] (PMID 14516795)
- the compound inhibits the reaction [Dexamethasone results in increased phosphorylation of SGK1 protein] (PMID 21655274)
- the compound inhibits the reaction [Resveratrol inhibits the reaction [Lipopolysaccharides results in decreased expression of SIRT1 protein]] (PMID 22952890)
- the compound inhibits the reaction [Gemfibrozil results in increased expression of SOCS3 mRNA] (PMID 22685291)
- the compound inhibits the reaction [Gemfibrozil results in increased expression of SOCS3 protein] (PMID 22685291)
- benzyloxycarbonylleucyl-leucyl-leucine aldehyde inhibits the reaction [the compound results in increased degradation of SORT1 protein] (PMID 25805502)
- the compound results in decreased expression of and results in increased degradation of SORT1 protein (PMID 25805502)
- [the compound co-treated with Ethanol] results in increased expression of SQSTM1 protein (PMID 22459179)
- the compound inhibits the reaction [tetrachlorodian results in increased expression of SRF mRNA] (PMID 37992829)
- the compound inhibits the reaction [tetrachlorodian results in increased expression of TFF1 mRNA] (PMID 37992829)
- the compound affects the reaction [HU 211 results in decreased expression of TH mRNA] (PMID 18950629)
- the compound inhibits the reaction [Lipopolysaccharides results in increased expression of TNF protein] (PMID 17464197)
- the compound inhibits the reaction [Resveratrol inhibits the reaction [Lipopolysaccharides results in increased expression of and results in increased secretion of TNF protein]] (PMID 22952890)
- the compound inhibits the reaction [Resveratrol inhibits the reaction [Lipopolysaccharides results in increased expression of TNF mRNA]] (PMID 22952890)
- the compound promotes the reaction [Etoposide affects the localization of TPP2 protein] (PMID 20643100)
- [Colforsin co-treated with the compound co-treated with 2-(4-morpholinyl)-8-phenyl-4H-1-benzopyran-4-one] results in decreased expression of TYR protein (PMID 28849034)
- [the compound co-treated with 2-(4-morpholinyl)-8-phenyl-4H-1-benzopyran-4-one] promotes the reaction [Colforsin results in increased expression of TYR protein] (PMID 28849034)
- [the compound co-treated with 2-(4-morpholinyl)-8-phenyl-4H-1-benzopyran-4-one] results in increased expression of TYR protein (PMID 28849034)

Effects on cell and tissue processes:
- the compound inhibits the reaction [notoginsenoside R1 inhibits the reaction [Lipopolysaccharides results in decreased activation of protein kinase B activity]], in Myocardium (PMID 23170834)
- the compound inhibits the reaction [[Dexamethasone co-treated with 1-Methyl-3-isobutylxanthine co-treated with INS1] results in increased adipose tissue development], in 3T3-L1 Cells (PMID 10496339)
- Resveratrol promotes the reaction [the compound results in increased apoptotic process], in 3T3-L1 Cells (PMID 25603053)
- Thimerosal promotes the reaction [the compound results in increased apoptotic process], in Myoblasts, Cell Line (PMID 23145070)
- the compound inhibits the reaction [Cyclic AMP results in decreased apoptotic process], in Eosinophils (PMID 15618457)
- the compound inhibits the reaction [Isoproterenol results in decreased apoptotic process], in Eosinophils (PMID 15618457)
- the compound inhibits the reaction [ursodoxicoltaurine inhibits the reaction [TRP53 protein results in increased apoptotic process]], in Neurons, Cell Line, Tumor (PMID 16923170)
- the compound promotes the reaction [Resveratrol results in increased apoptotic process], in 3T3-L1 Cells (PMID 22137261)
- the compound promotes the reaction [Thimerosal results in increased apoptotic process], in Myoblasts, Cell Line (PMID 23145070)
- the compound results in increased apoptotic process, in 3T3-L1 Cells (PMID 22137261, 25603053)
- the compound results in increased apoptotic process, in Retinal Pigment Epithelium (PMID 26847702)
- the compound results in increased apoptotic process, in Photoreceptor Cells (PMID 26847702)
- the compound inhibits the reaction [Rotenone results in increased autophagy], in Retinal Pigment Epithelium, Cell Line, Transformed (PMID 26847702)
- the compound inhibits the reaction [cyanoginosin LR results in increased cell chemotaxis], in Testis, Cell Line, Transformed (PMID 36288207)
- acetyl-aspartyl-glutamyl-valyl-aspartal inhibits the reaction [Rotenone promotes the reaction [the compound results in increased cell death]], in Retinal Pigment Epithelium, Cell Line, Transformed (PMID 26847702)
- benzyloxycarbonyl-valyl-alanyl-aspartic acid analog inhibits the reaction [Rotenone promotes the reaction [the compound results in increased cell death]], in Retinal Pigment Epithelium, Cell Line, Transformed (PMID 26847702)
- Rotenone promotes the reaction [the compound results in increased cell death], in Retinal Pigment Epithelium, Cell Line, Transformed (PMID 26847702)
- the compound promotes the reaction [IL1B protein results in increased cell death], in Retinal Pigment Epithelium, Cell Line, Transformed (PMID 26847702)
- the compound results in increased cell death, in Retinal Pigment Epithelium, Cell Line, Transformed (PMID 26847702)
- the compound inhibits the reaction [cyanoginosin LR results in increased cell population proliferation], in Testis, Cell Line, Transformed (PMID 36288207)
- the compound inhibits the reaction [HBEGF protein results in increased cell population proliferation], in Cerebral Cortex, Cells, Cultured (PMID 15952178)
- the compound inhibits the reaction [[cyanoginosin LR affects mitotic cell cycle process] which results in decreased G0 to G1 transition], in Testis, Cell Line, Transformed (PMID 36288207)
- the compound inhibits the reaction [ginsenoside Re results in increased glucose import], in Adipocytes, 3T3-L1 Cells (PMID 17885204)
- [the compound co-treated with 2-(4-morpholinyl)-8-phenyl-4H-1-benzopyran-4-one] affects melanin biosynthetic process, in Melanocytes, Cell Line, Tumor (PMID 28849034)
- [[the compound co-treated with 2-(4-morpholinyl)-8-phenyl-4H-1-benzopyran-4-one] affects melanin biosynthetic process] which results in increased abundance of Melanins, in Melanocytes, Cell Line, Tumor (PMID 28849034)
- [the compound co-treated with 2-(4-morpholinyl)-8-phenyl-4H-1-benzopyran-4-one] promotes the reaction [[Colforsin affects melanin biosynthetic process] which results in increased abundance of Melanins], in Melanocytes, Cell Line, Tumor (PMID 28849034)
- the compound inhibits the reaction [[cyanoginosin LR affects mitotic cell cycle process] which results in increased mitotic S phase], in Testis, Cell Line, Transformed (PMID 36288207)
- the compound inhibits the reaction [[Chalcone analog results in increased positive regulation of oxidoreductase activity] which results in increased NAD(P)H dehydrogenase (quinone) activity], in Hepatocytes, Cell Line, Tumor (PMID 31299238)
- the compound affects negative regulation of glucose import, in Lung, Cell Line, Tumor (PMID 24221993)
- [cordycepin co-treated with the compound] results in increased positive regulation of apoptotic process, in Leydig Cells, Cell Line, Tumor (PMID 26303320)
- the compound inhibits the reaction [bisphenol A results in increased positive regulation of cell migration], in Breast, Mammary Glands, Animal, Cell Line, Tumor (PMID 37308018)
- the compound inhibits the reaction [bisphenol P results in increased positive regulation of cell migration], in Breast, Mammary Glands, Animal, Cell Line, Tumor (PMID 37308018)
- the compound inhibits the reaction [[VEGFA protein results in increased susceptibility to NF1 gene mutant form] which results in increased positive regulation of endothelial cell proliferation], in Aorta, Endothelial Cells (PMID 29847659)
- the compound inhibits the reaction [Chalcone analog results in increased positive regulation of oxidoreductase activity], in Hepatocytes, Cell Line, Tumor (PMID 31299238)
- the compound promotes the reaction [Antigens results in increased positive regulation of superoxide anion generation], in Bone Marrow, Mast Cells, Cells, Cultured (PMID 19467708)
- Resveratrol promotes the reaction [the compound affects regulation of mitochondrial membrane potential], in 3T3-L1 Cells (PMID 25603053)
- the compound affects regulation of mitochondrial membrane potential, in 3T3-L1 Cells (PMID 22137261, 25603053)
- the compound promotes the reaction [Resveratrol affects regulation of mitochondrial membrane potential], in 3T3-L1 Cells (PMID 22137261)
- Thimerosal promotes the reaction [the compound results in increased release of cytochrome c from mitochondria], in Myoblasts, Cell Line (PMID 23145070)
- the compound promotes the reaction [Thimerosal results in increased release of cytochrome c from mitochondria], in Myoblasts, Cell Line (PMID 23145070)
- the compound results in increased response to oxidative stress, in Brain, Neurons, Cell Line, Tumor (PMID 15842767)
- the compound results in decreased response to xenobiotic stimulus, in Heart (PMID 19834332)
- [the compound results in decreased response to xenobiotic stimulus] which results in decreased susceptibility to 4-(4-(3-adamantan-1-ylureido)cyclohexyloxy)benzoic acid, in Heart (PMID 19834332)
- the compound inhibits the reaction [bisphenol A results in increased voltage-gated sodium channel activity], in Ganglia, Spinal (PMID 31312012)
- the compound inhibits the reaction [cyanoginosin LR results in increased wound healing, spreading of cells], in Testis, Cell Line, Transformed (PMID 36288207)

Compound: Wortmannin (MeSH D000077191)
